# LUBAC
Type: complex
Organism: Homo sapiens
Identifier: SIGNOR-C527
Members: RNF31, RBCK1

Curated causal relations that act on it:
- RBCK1 (RanBP-type and C3HC4-type zinc finger-containing protein 1) is a component of LUBAC (complex).
  Evidence (PMID 17006537; Homo sapiens, HeLa cell): Here, we report that a protein complex consisting of two RING finger proteins, HOIL-1L and HOIP, exhibits ubiquitin polymerization activity by recognizing ubiquitin moieties of proteins. The polyubiquitin chain generated by the complex is not formed by Lys linkages, but by linkages between the C- and N-termini of ubiquitin, indicating that the ligase complex possesses a unique feature to assemble a novel head-to-tail linear polyubiquitin chain.
- RNF31 (E3 ubiquitin-protein ligase RNF31) is a component of LUBAC (complex).
  Evidence (PMID 17006537; Homo sapiens, HeLa cell): Here, we report that a protein complex consisting of two RING finger proteins, HOIL-1L and HOIP, exhibits ubiquitin polymerization activity by recognizing ubiquitin moieties of proteins. The polyubiquitin chain generated by the complex is not formed by Lys linkages, but by linkages between the C- and N-termini of ubiquitin, indicating that the ligase complex possesses a unique feature to assemble a novel head-to-tail linear polyubiquitin chain.